A drug

## Properties
- Formula: (C12H20O10)n

## Efficacy
- Plasma volume extender

Name of this drug: Dextran 1 (USP)
KEGG drug D00060
Also called: Dextran (INN)

## Classification
- Anatomical Therapeutic Chemical (ATC) classification > B BLOOD AND BLOOD FORMING ORGANS > B05 BLOOD SUBSTITUTES AND PERFUSION SOLUTIONS > B05A BLOOD AND RELATED PRODUCTS > B05AA Blood substitutes and plasma protein fractions > B05AA05 Dextran

## Comment
- Same as: C00372
- ATC code: B05AA05
- Chemical structure group: DG00180
- Product (DG00180): D02141<US> D06539<US>

## Cross-references
- CAS: 9004-54-0
- PubChem: 7847128
- ChEBI: 52071
- J-GLOBAL: J946F
